MNXR174695: monosaccharide-transporting ATPase

Reaction: H(+) (MNXM1) [side 1] + ADP (MNXM40333) [side 1] + alpha-L-fructopyranose (MNXM41349) [side 1] + phosphate (MNXM9) [side 1] = ATP (MNXM3) [side 1] + alpha-L-fructopyranose (MNXM41349) [side 2] + H2O (WATER) [side 1]
Mass and charge balanced. Transport between compartments.
EC numbers: 3.6.3.17 (Transferred entry: 7.5.2.8)

The same reaction in each source database:
- ModelSEED rxn18373 (monosaccharide-transporting ATPase; 3.6.3.17-RXN.ce.metaexp.CPD-10727_CPD-10727; ATP phosphohydrolase (monosaccharide-importing)): H2O [inside] + ATP [inside] + alpha-L-fructopyranose [outside] = ADP [inside] + Phosphate [inside] + H+ [inside] + alpha-L-fructopyranose [inside]
